Regulator: SIRT3 (sirtuin 3)
Species: Homo sapiens
Database: CollecTRI2
Regulator class: candidate transcription cofactor
Content: signed links from curated resources and from text mining of abstracts (ExTRI2); counts in brackets are statements of an increase or a decrease

Activated targets (89):
- ACACA (acetyl-CoA carboxylase alpha): ExTRI2 (2 up, 0 down); PMID 31677030, 20132432
- ADIPOQ (adiponectin, C1Q and collagen domain containing): ExTRI2 (2 up, 0 down); PMID 33191653
- AKT1 (AKT serine/threonine kinase 1): ExTRI2 (6 up, 0 down); PMID 28197634, 35409099, 24436432, 36437337, 32089781, 29777578
- ANGPT1 (angiopoietin 1): ExTRI2 (3 up, 0 down); PMID 28935506, 27128560, 24363305
- APLN (apelin): ExTRI2 (3 up, 0 down); PMID 32468895
- ATF4 (activating transcription factor 4): ExTRI2; PMID 35019856
- ATP2A2 (ATPase sarcoplasmic/endoplasmic reticulum Ca2+ transporting 2): ExTRI2 (3 up, 0 down); PMID 34405591
- ATP6V0D2 (ATPase H+ transporting V0 subunit d2): ExTRI2; PMID 33867853
- BCL2 (BCL2 apoptosis regulator): ExTRI2 (5 up, 1 down); PMID 34249270, 34236820, 25227106, 35234263, 32089781, 23842789, 34386777
- BCL2L1 (BCL2 like 1): ExTRI2; PMID 23842789
- BDNF (brain derived neurotrophic factor): ExTRI2; PMID 33999349, 35013907
- BECN1 (beclin 1): ExTRI2 (4 up, 2 down); PMID 34278469, 29896416, 32741912, 32468001, 28396174, 36168411
- BGLAP (bone gamma-carboxyglutamate protein): ExTRI2; PMID 28255277
- BMP15 (bone morphogenetic protein 15): ExTRI2; PMID 36336229
- CALB2 (calbindin 2): ExTRI2; PMID 31818974
- CAT (catalase): ExTRI2 (23 up, 3 down); PMID 27722009, 26523980, 23494737, 29915018, 36857900, 30091830, 33127810, 19652361 and 14 more
- CLDN11 (claudin 11): ExTRI2; PMID 36846717
- CNP (2',3'-cyclic nucleotide 3' phosphodiesterase): ExTRI2; PMID 34330062
- COX8A (cytochrome c oxidase subunit 8A): ExTRI2; PMID 31188638
- CTSK (cathepsin K): ExTRI2; PMID 33867853
- CX3CR1 (C-X3-C motif chemokine receptor 1): ExTRI2 (4 up, 0 down); PMID 31208274
- CXCR3 (C-X-C motif chemokine receptor 3): ExTRI2; PMID 30389773
- CYP19A1 (cytochrome P450 family 19 subfamily A member 1): ExTRI2; PMID 24877629
- DCSTAMP (dendrocyte expressed seven transmembrane protein): ExTRI2; PMID 33867853
- DLG4 (discs large MAGUK scaffold protein 4): ExTRI2; PMID 34269783
- EPAS1 (endothelial PAS domain protein 1): ExTRI2 (3 up, 0 down); PMID 28935506, 26868537
- ESR1 (estrogen receptor 1): ExTRI2; PMID 32244715
- FBXO32 (F-box protein 32): ExTRI2; PMID 29512306
- FOXO3 (forkhead box O3): ExTRI2, TRRUST (32 up, 2 down); PMID 23665396, 37499855, 29421536, 27722009, 30091830, 36857900, 34493950, 37930585 and 31 more
- GDF9 (growth differentiation factor 9): ExTRI2; PMID 36336229
- GLUD1 (glutamate dehydrogenase 1): ExTRI2 (2 up, 0 down); PMID 24771001, 34514931, 10553655
- GPX1 (glutathione peroxidase 1): ExTRI2 (2 up, 0 down); PMID 25329972, 20661474, 31877550
- GSK3B (glycogen synthase kinase 3 beta): ExTRI2; PMID 29407771
- GSR (glutathione-disulfide reductase): ExTRI2; PMID 29329057
- IDH2 (isocitrate dehydrogenase (NADP(+)) 2): ExTRI2 (4 up, 0 down); PMID 22416140, 21111225, 32457458, 21094524, 35835175, 34273723, 28852116, 34981121 and 2 more
- IL22 (interleukin 22): ExTRI2 (3 up, 0 down); PMID 36678226, 35635431
- IRS2 (insulin receptor substrate 2): ExTRI2 (2 up, 0 down); PMID 29411439
- KDR (kinase insert domain receptor): ExTRI2; PMID 25192254
- LAPTM4A (lysosomal protein transmembrane 4 alpha): ExTRI2; PMID 29581157
- MAP1LC3A (microtubule associated protein 1 light chain 3 alpha): ExTRI2 (3 up, 1 down); PMID 32741912, 38012584, 32468046, 33448178, 28396174
- MDH2 (malate dehydrogenase 2): ExTRI2; PMID 35406095
- MFN2 (mitofusin 2): ExTRI2 (2 up, 1 down); PMID 35067795, 33195281, 34624325
- MIR30C2 (microRNA 30c-2): ExTRI2; PMID 37657985
- MME (membrane metalloendopeptidase): ExTRI2; PMID 36396721
- NAMPT (nicotinamide phosphoribosyltransferase): ExTRI2; PMID 32439965
- NFATC1 (nuclear factor of activated T cells 1): ExTRI2; PMID 33867853
- NFE2L2 (NFE2 like bZIP transcription factor 2): ExTRI2 (3 up, 0 down); PMID 32093284, 29197622, 37793277, 30715550, 37812853
- NOS3 (nitric oxide synthase 3): ExTRI2 (7 up, 2 down); PMID 35791925, 31394214, 22155639, 32210194, 26223796, 33770326, 31492107
- NOTCH3 (notch receptor 3): ExTRI2 (2 up, 0 down); PMID 26868537
- NRF1 (nuclear respiratory factor 1): ExTRI2 (2 up, 0 down); PMID 28255277, 30641770, 36848083
- NUDT1 (nudix hydrolase 1): ExTRI2; PMID 34841698
- OCLN (occludin): ExTRI2; PMID 36846717
- OGG1 (8-oxoguanine DNA glycosylase): ExTRI2 (2 up, 0 down); PMID 26873966, 23868064, 32312920, 30031925
- OPA1 (OPA1 mitochondrial dynamin like GTPase): ExTRI2 (4 up, 0 down); PMID 31218880, 34181898, 31173361, 31269804, 24344202, 36433732, 35592397
- PC (pyruvate carboxylase): ExTRI2; PMID 35406095
- PCK1 (phosphoenolpyruvate carboxykinase 1): ExTRI2; PMID 35406095
- PDHA1 (pyruvate dehydrogenase E1 subunit alpha 1): ExTRI2; PMID 30993888, 24486017, 33327751
- PEX5 (peroxisomal biogenesis factor 5): ExTRI2 (3 up, 0 down); PMID 36906951
- PFKFB3 (6-phosphofructo-2-kinase/fructose-2,6-biphosphatase 3): ExTRI2 (5 up, 0 down); PMID 33586458, 28935506, 27128560
- PINK1 (PTEN induced kinase 1): ExTRI2 (2 up, 1 down); PMID 37797433, 30584213, 38012584, 36222342, 24669285, 35280405
- PPARA (peroxisome proliferator activated receptor alpha): ExTRI2 (9 up, 0 down); PMID 35791925, 30774023, 33924115, 36692509, 34680344, 30641770, 33165440
- PPARG (peroxisome proliferator activated receptor gamma): ExTRI2 (2 up, 0 down); PMID 28760678, 32093284, 30641770, 34680344
- PPARGC1A (PPARG coactivator 1 alpha): ExTRI2 (22 up, 1 down); PMID 29557214, 25433241, 24192814, 26275361, 32439965, 28286268, 15653680, 34591326 and 17 more
- PRDX5 (peroxiredoxin 5): ExTRI2; PMID 36321732
- PRKAA1 (protein kinase AMP-activated catalytic subunit alpha 1): ExTRI2 (2 up, 0 down); PMID 33819917, 29896416
- PRKAA2 (protein kinase AMP-activated catalytic subunit alpha 2): ExTRI2 (8 up, 0 down); PMID 26114447, 33165440, 20132432, 31936019, 33014281
- PRKAB1 (protein kinase AMP-activated non-catalytic subunit beta 1): ExTRI2; PMID 29580688
- PVALB (parvalbumin): ExTRI2; PMID 31818974
- RELA (RELA proto-oncogene, NF-kB subunit): ExTRI2; PMID 38185036
- RUNX2 (RUNX family transcription factor 2): ExTRI2; PMID 28255277
- SDS (serine dehydratase): ExTRI2; PMID 21858060
- SENP1 (SUMO specific peptidase 1): ExTRI2; PMID 36537765
- SIRT6 (sirtuin 6): ExTRI2; PMID 31318577
- SLC25A51 (solute carrier family 25 member 51): ExTRI2; PMID 35932995
- SNAP25 (synaptosome associated protein 25): ExTRI2; PMID 34269783
- SOD1 (superoxide dismutase 1): ExTRI2 (4 up, 1 down); PMID 30829051, 35865961, 27053302, 31877550, 37625726
- SOD2 (superoxide dismutase 2): ExTRI2 (97 up, 21 down); PMID 27722009, 37499855, 28255277, 26523980, 30411306, 30538800, 20129243, 30829051 and 112 more
- SPI1 (Spi-1 proto-oncogene): ExTRI2; PMID 38185036
- STAR (steroidogenic acute regulatory protein): ExTRI2; PMID 24877629
- SYN1 (synapsin I): ExTRI2; PMID 34269783
- SYP (synaptophysin): ExTRI2; PMID 34269783
- TEK (TEK receptor tyrosine kinase): ExTRI2 (2 up, 0 down); PMID 26868537
- TET3 (tet methylcytosine dioxygenase 3): ExTRI2; PMID 35346662
- TFAM (transcription factor A, mitochondrial): ExTRI2 (4 up, 0 down); PMID 26275361, 28255277, 31188638, 28339017, 35304284
- TIMP1 (TIMP metallopeptidase inhibitor 1): ExTRI2; PMID 32428596
- TJP1 (tight junction protein 1): ExTRI2; PMID 36846717
- TOMM22 (translocase of outer mitochondrial membrane 22): ExTRI2; PMID 37296633
- ULK1 (unc-51 like autophagy activating kinase 1): ExTRI2; PMID 36125796
- VEGFA (vascular endothelial growth factor A): ExTRI2 (7 up, 2 down); PMID 32500353, 24039710, 33655712, 25556440, 25192254, 28935506, 37816025, 32228121 and 3 more

Repressed targets (134):
- ACADL (acyl-CoA dehydrogenase long chain): ExTRI2 (1 up, 2 down); PMID 24121500, 21901160, 22114326, 29727630, 35932995, 33659423
- ACO1 (aconitase 1): ExTRI2 (0 up, 2 down); PMID 24909164
- ACOD1 (aconitate decarboxylase 1): ExTRI2 (0 up, 3 down); PMID 37468929
- ACSF3 (acyl-CoA synthetase family member 3): ExTRI2; PMID 32520409
- ACSL4 (acyl-CoA synthetase long chain family member 4): ExTRI2; PMID 33872694
- ACSS1 (acyl-CoA synthetase short chain family member 1): ExTRI2 (1 up, 2 down); PMID 21701047, 16790548
- ACTA1 (actin alpha 1, skeletal muscle): ExTRI2; PMID 37417912
- ACTA2 (actin alpha 2, smooth muscle): ExTRI2 (1 up, 2 down); PMID 32119761, 37417912, 26912655, 34287090
- ALDH2 (aldehyde dehydrogenase 2 family member): ExTRI2; PMID 22155639
- ANG (angiogenin): ExTRI2 (1 up, 2 down); PMID 26868537
- APP (amyloid beta precursor protein): ExTRI2 (0 up, 2 down); PMID 35749057
- ATF6 (activating transcription factor 6): ExTRI2; PMID 27449933
- BACE1 (beta-secretase 1): ExTRI2 (0 up, 2 down); PMID 35491023, 36396721
- BAX (BCL2 associated X, apoptosis regulator): ExTRI2 (2 up, 5 down); PMID 25227106, 34236820, 34249270, 35234263, 23842789, 32089781, 36168411, 25915842
- BCL2L11 (BCL2 like 11): ExTRI2; PMID 27367026
- BNIP3 (BCL2 interacting protein 3): ExTRI2 (1 up, 6 down); PMID 30056271, 28804553, 30683904
- CASP1 (caspase 1): ExTRI2; PMID 36168411
- CASP3 (caspase 3): ExTRI2 (4 up, 9 down); PMID 32119761, 34119577, 33655712, 32770173, 28375738, 34249270, 35234263, 26271974 and 4 more
- CAV1 (caveolin 1): ExTRI2; PMID 32733649
- CCL2 (C-C motif chemokine ligand 2): ExTRI2 (1 up, 3 down); PMID 27628218, 30106119, 35453391, 31852393
- CDH5 (cadherin 5): ExTRI2 (1 up, 1 down); PMID 34630854
- CDKN1A (cyclin dependent kinase inhibitor 1A): ExTRI2 (1 up, 3 down); PMID 23842789, 36521686, 25227106, 36336229
- CDKN2A (cyclin dependent kinase inhibitor 2A): ExTRI2 (0 up, 2 down); PMID 36521686, 23494737
- COL1A1 (collagen type I alpha 1 chain): ExTRI2 (1 up, 2 down); PMID 37417912, 28255277
- CRMP1 (collapsin response mediator protein 1): ExTRI2 (0 up, 2 down); PMID 34606850
- CRP (C-reactive protein): ExTRI2; PMID 34397875
- CS (citrate synthase): ExTRI2 (1 up, 4 down); PMID 30641518, 28161643, 25404738
- CTNNB1 (catenin beta 1): ExTRI2 (0 up, 3 down); PMID 34630854, 34287090
- CUBN (cubilin): ExTRI2 (1 up, 1 down); PMID 32523663
- CXCL8 (C-X-C motif chemokine ligand 8): ExTRI2 (0 up, 2 down); PMID 27628218, 34943075
- CYP11A1 (cytochrome P450 family 11 subfamily A member 1): ExTRI2; PMID 22585829
- DDIT3 (DNA damage inducible transcript 3): ExTRI2 (0 up, 2 down); PMID 27449933, 35104011
- DNM1L (dynamin 1L): ExTRI2 (0 up, 2 down); PMID 30368983, 34181898
- ENPP2 (ectonucleotide pyrophosphatase/phosphodiesterase 2): ExTRI2 (0 up, 3 down); PMID 35398277
- EP300 (EP300 lysine acetyltransferase): ExTRI2; PMID 32865093
- ETS1 (ETS proto-oncogene 1, transcription factor): ExTRI2; PMID 37789393
- F3 (coagulation factor III, tissue factor): ExTRI2 (0 up, 2 down); PMID 29444200
- FIS1 (fission, mitochondrial 1): ExTRI2 (0 up, 2 down); PMID 30656603, 37479690, 33285261
- FKBP11 (FKBP prolyl isomerase 11): ExTRI2; PMID 25915406
- FN1 (fibronectin 1): ExTRI2; PMID 28465484
- FOS (Fos proto-oncogene, AP-1 transcription factor subunit): ExTRI2 (0 up, 2 down); PMID 32296036
- FOXO1 (forkhead box O1): ExTRI2 (2 up, 2 down); PMID 26319214, 36916106, 26558285, 31268397, 38150004
- FPR1 (formyl peptide receptor 1): ExTRI2; PMID 37747648
- GAL (galanin and GMAP prepropeptide): ExTRI2; PMID 33160987
- GPT (glutamic--pyruvic transaminase): ExTRI2; PMID 29581157
- GPX4 (glutathione peroxidase 4): ExTRI2 (1 up, 3 down); PMID 37408261, 32329068
- GRIN1 (glutamate ionotropic receptor NMDA type subunit 1): ExTRI2; PMID 36804441
- GRIN2A (glutamate ionotropic receptor NMDA type subunit 2A): ExTRI2; PMID 36804441
- GRIN2B (glutamate ionotropic receptor NMDA type subunit 2B): ExTRI2; PMID 36804441
- GSTP1 (glutathione S-transferase pi 1): ExTRI2; PMID 27367026
- HCN1 (hyperpolarization activated cyclic nucleotide gated potassium channel 1): ExTRI2; PMID 35372451
- HES1 (hes family bHLH transcription factor 1): ExTRI2 (0 up, 2 down); PMID 34278469, 35955415
- HIF1A (hypoxia inducible factor 1 subunit alpha): ExTRI2 (3 up, 18 down); PMID 36200682, 25556440, 24287180, 36211825, 30538800, 21358671, 34396428, 37048134 and 13 more
- HK2 (hexokinase 2): ExTRI2 (1 up, 3 down); PMID 36437337, 31340681, 32470451, 27277143
- HMGCS2 (3-hydroxy-3-methylglutaryl-CoA synthase 2): ExTRI2 (0 up, 4 down); PMID 21109197, 23086951, 22114326, 21701047
- HMOX1 (heme oxygenase 1): ExTRI2; PMID 34569428, 30415272
- HSD17B10 (hydroxysteroid 17-beta dehydrogenase 10): ExTRI2; PMID 32703935
- HSP90B1 (heat shock protein 90 beta family member 1): ExTRI2; PMID 25915406
- ICAM1 (intercellular adhesion molecule 1): ExTRI2 (0 up, 3 down); PMID 35453391, 32089781, 27628218
- IDE (insulin degrading enzyme): ExTRI2 (2 up, 2 down); PMID 36396721
- IGF1 (insulin like growth factor 1): ExTRI2; PMID 34303245
- IL18 (interleukin 18): ExTRI2 (0 up, 2 down); PMID 27620507, 36168411
- IL1A (interleukin 1 alpha): ExTRI2; PMID 36336229
- IL1B (interleukin 1 beta): ExTRI2 (2 up, 12 down); PMID 29970985, 33971494, 33327751, 32089781, 33867853, 37210391, 32770173, 23397292 and 6 more
- IL23A (interleukin 23 subunit alpha): ExTRI2; PMID 37275851
- IL6 (interleukin 6): ExTRI2 (2 up, 5 down); PMID 27628218, 33867853, 37210391, 34397875, 36306990, 28236057, 37747648
- ISYNA1 (inositol-3-phosphate synthase 1): ExTRI2 (1 up, 1 down); PMID 36871899
- JUN (Jun proto-oncogene, AP-1 transcription factor subunit): ExTRI2; PMID 27367026
- LATS1 (large tumor suppressor kinase 1): ExTRI2; PMID 33945069
- LDHA (lactate dehydrogenase A): ExTRI2; PMID 26121691, 34680344
- LONP1 (lon peptidase 1, mitochondrial): ExTRI2; PMID 25128872, 36739437
- LPIN1 (lipin 1): ExTRI2; PMID 32912335
- LRPPRC (leucine rich pentatricopeptide repeat containing): ExTRI2; PMID 24430182
- MAPK8 (mitogen-activated protein kinase 8): ExTRI2 (0 up, 2 down); PMID 24762600, 31552474
- MAPT (microtubule associated protein tau): ExTRI2 (1 up, 1 down); PMID 29574628, 30958373
- MCU (mitochondrial calcium uniporter): ExTRI2; PMID 31712319
- MDM2 (MDM2 proto-oncogene): ExTRI2 (0 up, 4 down); PMID 25902914, 31884961, 22609775
- MERTK (MER proto-oncogene, tyrosine kinase): ExTRI2; PMID 37646156
- MIR494 (microRNA 494): ExTRI2; PMID 31076630
- MLKL (mixed lineage kinase domain like pseudokinase): ExTRI2 (1 up, 1 down); PMID 35122251, 35150983
- MMP13 (matrix metallopeptidase 13): ExTRI2; PMID 30584213
- MMP3 (matrix metallopeptidase 3): ExTRI2; PMID 30584213
- MMP7 (matrix metallopeptidase 7): ExTRI2 (0 up, 2 down); PMID 34630854, 36470978
- MMP9 (matrix metallopeptidase 9): ExTRI2 (1 up, 3 down); PMID 32089781, 33867853, 27628218, 34943075
- MPC1 (mitochondrial pyruvate carrier 1): ExTRI2; PMID 37343939, 30093307
- MRPL10 (mitochondrial ribosomal protein L10): ExTRI2; PMID 20042612
- MTOR (mechanistic target of rapamycin kinase): ExTRI2 (0 up, 3 down); PMID 30487750, 35409099, 33819917
- MUC5AC (mucin 5AC, oligomeric mucus/gel-forming): ExTRI2 (0 up, 2 down); PMID 37879430
- NDUFA9 (NADH:ubiquinone oxidoreductase subunit A9): ExTRI2; PMID 34637412
- NLRP3 (NLR family pyrin domain containing 3): ExTRI2 (3 up, 13 down); PMID 29970985, 37494665, 26529255, 28584055, 32770173, 33971494, 33327751, 35057549 and 8 more
- NOS2 (nitric oxide synthase 2): ExTRI2 (0 up, 4 down); PMID 35791925, 34249270, 32089781
- NOTCH1 (notch receptor 1): ExTRI2 (0 up, 4 down); PMID 26131100, 34278469, 34938121
- NPPA (natriuretic peptide A): ExTRI2 (0 up, 2 down); PMID 32139662, 32468001
- NPPB (natriuretic peptide B): ExTRI2 (0 up, 2 down); PMID 32139662, 32468001
- NUP62 (nucleoporin 62): ExTRI2 (1 up, 2 down); PMID 34278469, 35346662, 33448178
- OTC (ornithine transcarbamylase): ExTRI2 (1 up, 1 down); PMID 27052737, 21255725
- PARP1 (poly(ADP-ribose) polymerase 1): ExTRI2 (0 up, 3 down); PMID 32139662, 36657406, 34776960
- PDP1 (pyruvate dehydrogenase phosphatase catalytic subunit 1): ExTRI2; PMID 25152236, 24486017, 34214200
- PFKL (phosphofructokinase, liver type): ExTRI2; PMID 31340681
- PKM (pyruvate kinase M1/2): ExTRI2 (0 up, 3 down); PMID 35821123, 33131100, 32470451
- PLIN1 (perilipin 1): ExTRI2; PMID 33191653
- PPARGC1B (PPARG coactivator 1 beta): ExTRI2; PMID 26928655
- PPID (peptidylprolyl isomerase D): ExTRI2 (1 up, 8 down); PMID 36168411, 31464387, 20159966, 28197079, 25096575, 29374515, 27619151, 23108666 and 1 more
- PPIF (peptidylprolyl isomerase F): ExTRI2 (0 up, 5 down); PMID 30538800, 34591326, 21212461, 29353219, 34493950, 26698917, 36092157
- PRDX3 (peroxiredoxin 3): ExTRI2; PMID 32763411, 35793583, 34493950, 31655428
- PTGS1 (prostaglandin-endoperoxide synthase 1): ExTRI2; PMID 31647884
- PTGS2 (prostaglandin-endoperoxide synthase 2): ExTRI2 (1 up, 3 down); PMID 34630854, 32485218, 26789108, 27628218
- PTK2 (protein tyrosine kinase 2): ExTRI2; PMID 29915029
- RIPK1 (receptor interacting serine/threonine kinase 1): ExTRI2 (0 up, 3 down); PMID 35150983, 32119761, 32770173, 22674009
- RIPK3 (receptor interacting serine/threonine kinase 3): ExTRI2 (0 up, 3 down); PMID 35150983, 32119761, 32770173
- SDHA (succinate dehydrogenase complex flavoprotein subunit A): ExTRI2; PMID 29863652, 20000467, 21858060
- SDHB (succinate dehydrogenase complex iron sulfur subunit B): ExTRI2; PMID 34514931, 32438819
- SERPINE1 (serpin family E member 1): ExTRI2 (0 up, 4 down); PMID 28213977, 36470978
- SIRT1 (sirtuin 1): ExTRI2 (0 up, 3 down); PMID 29302794, 29435415
- SIRT4 (sirtuin 4): ExTRI2; PMID 28559847
- SKP2 (S-phase kinase associated protein 2): ExTRI2; PMID 22770219
- SLC25A4 (solute carrier family 25 member 4): ExTRI2; PMID 34119577
- SLC2A1 (solute carrier family 2 member 1): ExTRI2; PMID 32470451
- SLC2A4 (solute carrier family 2 member 4): ExTRI2 (0 up, 2 down); PMID 35196577
- SMAD3 (SMAD family member 3): ExTRI2 (0 up, 2 down); PMID 27522058
- SNCA (synuclein alpha): ExTRI2 (0 up, 4 down); PMID 37704058, 27053302, 29896416
- TFEB (transcription factor EB): ExTRI2 (1 up, 1 down); PMID 37760018
- TFRC (transferrin receptor): ExTRI2 (0 up, 2 down); PMID 24909164
- TGFB1 (transforming growth factor beta 1): ExTRI2 (0 up, 3 down); PMID 32463172, 26667039, 34287090
- TNF (tumor necrosis factor): ExTRI2 (8 up, 9 down); PMID 31930676, 30414389, 35302183, 33867853, 32089781, 36306990, 37210391, 36145287 and 3 more
- TP53 (tumor protein p53): ExTRI2 (6 up, 5 down); PMID 31894331, 23842789, 36521686, 28760703, 32244715, 30502252, 37048134, 29103158 and 7 more
- TPH1 (tryptophan hydroxylase 1): ExTRI2; PMID 33087457
- TWIST1 (twist family bHLH transcription factor 1): ExTRI2 (0 up, 3 down); PMID 27216459, 36470978
- UCP1 (uncoupling protein 1): ExTRI2 (2 up, 1 down); PMID 15653680, 31060926, 37840428
- UTRN (utrophin): ExTRI2; PMID 33285261
- VCAM1 (vascular cell adhesion molecule 1): ExTRI2; PMID 35453391
- VDAC1 (voltage dependent anion channel 1): ExTRI2; PMID 34119577
- VLDLR (very low density lipoprotein receptor): ExTRI2; PMID 32912335
- WNT3A (Wnt family member 3A): ExTRI2; PMID 32818702

Targets with no sign in the literature, given a positive sign by the database's default rules (46):
- NMNAT3 (nicotinamide nucleotide adenylyltransferase 3): ExTRI2; PMID 27423420
- AASS (aminoadipate-semialdehyde synthase): ExTRI2; PMID 26912655
- AGO2 (argonaute RISC catalytic component 2): ExTRI2; PMID 38126189
- LMNA (lamin A/C): ExTRI2; PMID 35491023
- LMNB1 (lamin B1): ExTRI2; PMID 35491023
- FASN (fatty acid synthase): ExTRI2; PMID 31677030
- TH (tyrosine hydroxylase): ExTRI2; PMID 14580859
- PDK1 (pyruvate dehydrogenase kinase 1): ExTRI2; PMID 30993888
- IGF2 (insulin like growth factor 2): ExTRI2; PMID 14580859
- NDUFA10 (NADH:ubiquinone oxidoreductase subunit A10): ExTRI2; PMID 29863652
- AIM2 (absent in melanoma 2): ExTRI2; PMID 36417102
- DGAT1 (diacylglycerol O-acyltransferase 1): ExTRI2; PMID 30641770
- INS (insulin): ExTRI2; PMID 14580859
- ACADVL (acyl-CoA dehydrogenase very long chain): ExTRI2; PMID 25811481
- SUCNR1 (succinate receptor 1): ExTRI2; PMID 26912655
- PSMD13 (proteasome 26S subunit, non-ATPase 13): ExTRI2; PMID 17059877
- CYBA (cytochrome b-245 alpha chain): ExTRI2; PMID 32089781
- PPM1K (protein phosphatase, Mg2+/Mn2+ dependent 1K): ExTRI2; PMID 37993768
- NMNAT2 (nicotinamide nucleotide adenylyltransferase 2): ExTRI2; PMID 24042441
- PRDX1 (peroxiredoxin 1): ExTRI2; PMID 23995836
- BMAL1 (basic helix-loop-helix ARNT like 1): ExTRI2; PMID 37750480
- KEAP1 (kelch like ECH associated protein 1): ExTRI2; PMID 29197622
- PARK7 (Parkinsonism associated deglycase): ExTRI2; PMID 35491023
- XRCC6 (X-ray repair cross complementing 6): ExTRI2; PMID 18710944
- PRKDC (protein kinase, DNA-activated, catalytic subunit): ExTRI2; PMID 35491023
- HRAS (HRas proto-oncogene, GTPase): ExTRI2; PMID 14580859
- PI3 (peptidase inhibitor 3): ExTRI2; PMID 35409099
- NEIL1 (nei like DNA glycosylase 1): ExTRI2; PMID 35440893, 32312920
- AIF1 (allograft inflammatory factor 1): ExTRI2; PMID 33541361
- CCNE2 (cyclin E2): ExTRI2; PMID 36896611
- MUTYH (mutY DNA glycosylase): ExTRI2; PMID 35440893, 32312920
- SIRT5 (sirtuin 5): ExTRI2; PMID 36142505
- PDPN (podoplanin): ExTRI2; PMID 36153410
- MIR505 (microRNA 505): ExTRI2; PMID 33385630
- SQSTM1 (sequestosome 1): ExTRI2; PMID 38012584
- BCAT2 (branched chain amino acid transaminase 2): ExTRI2; PMID 37993768
- CYP2E1 (cytochrome P450 family 2 subfamily E member 1): ExTRI2; PMID 32093284
- POMC (proopiomelanocortin): ExTRI2; PMID 33744652
- LIG3 (DNA ligase 3): ExTRI2; PMID 35440893, 32312920
- APEX1 (apurinic/apyrimidinic endodeoxyribonuclease 1): ExTRI2; PMID 35440893, 32312920
- HSPE1 (heat shock protein family E (Hsp10) member 1): ExTRI2; PMID 25505263
- ACSS2 (acyl-CoA synthetase short chain family member 2): ExTRI2; PMID 16790548
- SREBF1 (sterol regulatory element binding transcription factor 1): ExTRI2; PMID 29197622
- ME2 (malic enzyme 2): ExTRI2; PMID 23995836
- FLT4 (fms related receptor tyrosine kinase 4): ExTRI2; PMID 34180125
- NEIL2 (nei like DNA glycosylase 2): ExTRI2; PMID 35440893, 32312920
